Mul1 (MGI:MGI:1915600)
Organism: Mus musculus
Type: Gene Ontology causal activity model

Other statements:
- Mul1 (located in mitochondrion) [high throughput direct assay: PMID 18614015]